RHEA:85163: N(6)-hexanoyl-L-lysyl-[protein] + H2O = hexanoate + L-lysyl-[protein]

Left side:
- N(6)-hexanoyl-L-lysyl-[protein]: GENERIC:17944; reactive part N(6)-hexanoyl-L-lysine residue (CHEBI:189850)
- H2O [water]: CHEBI:15377; formula H2O, charge 0; SMILES O
Right side:
- hexanoate: CHEBI:17120; formula C6H11O2, charge -1; SMILES CCCCCC(=O)[O-]
- L-lysyl-[protein]: GENERIC:9752; reactive part L-lysine residue (CHEBI:29969)
Reaction SMILES (left to right): *N[C@@H](CCCCNC(=O)CCCCC)C(*)=O.[H]O[H]>>CCCCCC(=O)[O-].*N[C@@H](CCCC[NH3+])C(*)=O
Status: approved, chemically balanced.
Specific form of: N(6)-acyl-L-lysyl-[protein] + H2O = a carboxylate + L-lysyl-[protein] (RHEA:85139)

Literature: PMID:29731425
